Reaction: O-[S-(3R)-hydroxytetradecanoylpantetheine-4-phosphoryl]serine(1-) residue (CHEBI:78474) + UDP-N-acetyl-alpha-D-glucosamine(2-) (CHEBI:57705) => O-(pantetheine-4'-phosphoryl)serine(1-) residue (CHEBI:64479) + UDP-3-O-[(3R)-3-hydroxytetradecanoyl]-N-acetylglucosamine(2-) (CHEBI:61494)

Mechanism proposal 1 (rating 3 of 3): His125 deprotonates UDP-N-acetyl-D-glucosamine hydroxyl group, initiating a nucleophilic attack on the carbonyl carbon of the ACP in an addition reaction. The oxyanion collapses, eliminating ACP with concomitant deprotonation of His125.
Step 1. His125 deprotonates UDP-N-acetyl-D-glucosamine hydroxyl group, initiating a nucleophilic attack on the carbonyl carbon of the ACP in an addition reaction.
Step 2. The oxyanion collapses, eliminating ACP with concomitant deprotonation of His125.
Chemical components: bimolecular nucleophilic addition, intermediate terminated, overall product formed, native state of enzyme regenerated, unimolecular elimination by the conjugate base, overall reactant used, intermediate formation, proton transfer
References: (PMID:15044493); (PMID:17698807); (PMID:10480918); (PMID:14579368); (PMID:15491619); (PMID:17434525); (PMID:16835299)

Catalytic residues:
- Gly143 (Gly143 in PDB 1lxa chain A, CATH 2.160.10.10), main-N: electrostatic stabiliser, hydrogen bond donor
- Asp126 (Asp126 in PDB 1lxa chain A, CATH 2.160.10.10): electrostatic stabiliser, hydrogen bond acceptor, hydrogen bond donor
- His125 (His125 in PDB 1lxa chain A, CATH 2.160.10.10): hydrogen bond acceptor, hydrogen bond donor, proton acceptor, proton donor

The enzyme is acyl-[acyl-carrier-protein]-UDP-N-acetylglucosamine O-acyltransferase (EC 2.3.1.129), M-CSA entry 69. Reference protein: lpxA (P0A722) of Escherichia coli (strain K12).
UDP-N-acetylglucosamine (UDP-GlcNAc) acyltransferase catalyzes the first step in the biosynthesis of lipid A, the hydrophobic anchor of lipopolysaccharide in Gram-negative bacteria. This enzyme, the product of the lpxA gene, transfers an R-3-hydroxyacyl chain fromR-3-hydroxyacyl-acyl carrier protein (ACP) to the glucosamine 3-OH of UDP-GlcNAc. The acylation of UDP-GlcNAc is characterized by an unfavorable equilibrium constant (0.01). Therefore, the second reaction of lipid A biosynthesis, in which the LpxA product UDP-3-O-(R-3-hydroxyacyl)-GlcNAc is deacetylated, is the first irreversible step of the pathway. Lipid A is required for growth of E. coli and most other Gram-negative bacteria. Lipid A is also necessary for maintaining the integrity of the outer membrane as a barrier to toxic chemicals. Furthermore, lipid A is a potent activator of innate immunity in animal systems. The study of the enzymes involved in lipid A biosynthesis should therefore prove useful for the development of new anti-infective drugs.
